A lipid-related gene of Arabidopsis thaliana (LIPID MAPS Proteome Database).

GO function: palmitoyl-(protein) hydrolase activity (IEA)
GO process: cellular protein modification process (IEA)
Domains: Alpha/Beta hydrolase fold; Palmitoyl protein thioesterase

The entry described above is AT5G47340, palmitoyl protein thioesterase family protein (Arabidopsis thaliana).